Oxidized Oplophorus luciferin (cpd10732) in ModelSEED biochemistry

formula C25H21N3O3, charge 0, mass 411.0; SMILES O=C(Cc1ccc(O)cc1)Nc1ncc(-c2ccc(O)cc2)nc1Cc1ccccc1; InChIKey CJIIERPDFZUYPI-UHFFFAOYSA-N

Synonyms: Oplophorus oxyluciferin; Coelenteramide; N-[3-benzyl-5-(4-hydroxyphenyl)pyrazin-2-yl]-2-(4-hydroxyphenyl)acetamide; coelenteramide

KEGG C15038; MetaCyc OXIDIZED-OPLOPHORUS-LUCIFERIN; ChEBI 41487

Formed in:
- O2 + Oplophorus luciferin <=> CO2 + Oxidized Oplophorus luciferin + hn (rxn07184, EC 1.13.12.13)
- O2 + Oplophorus luciferin <=> CO2 + Oxidized Oplophorus luciferin + Sulfur-Acceptors (rxn49347)